A biochemical reaction

## Equation
UDP-N-acetyl-D-galactosamine + GD3 <=> UDP + GD2

## Compounds
UDP (C00015, C9H14N2O12P2)
UDP-N-acetyl-D-galactosamine (C00203, C17H27N3O17P2)
GD3 (C06133, C53H90N3O29R)
GD2 (C06134, C61H103N4O34R)

## Substrate-product pairs
UDP / UDP-N-acetyl-D-galactosamine (RC00005)
GD3 / GD2 (RC00049)

The reaction described above: (N-acetylneuraminyl)-galactosylglucosylceramide N-acetylgalactosaminyltransferase
KEGG reaction R05109

## Enzymes
(N-acetylneuraminyl)-galactosylglucosylceramide N-acetylgalactosaminyltransferase (EC 2.4.1.92)

## Comment
Same as: R05946
